The in vitro activities of the cyl enzymes support their involvement in cylindrocyclophane production A
Using Chemical Knowledge to Uncover New Biological Function: Discovery of the Cylindrocyclophane Biosynthetic Pathway. Hitomi Nakamura, et al. Synlett. ;24(12):1464-1470. PMC6853628, SF6

The in vitro activities of the cyl enzymes support their involvement in cylindrocyclophane production A. Biochemical characterizations of fatty acid activating enzymes CylA and CylB. B. Biochemical characterization of type III PKS Cyll. C. Proposed mechanism for Cyll-catalyzed formation of resorcinol 9.
